juglone degradation

Organisms with evidence: not recorded in this copy
Source: MetaCyc
The source copy stores no step order; order and directions below are inferred from shared metabolites.

Identifier: PWY-7825
Pathway class: Aromatic Compound Degradation
Expected taxonomic range: Bacteria

Reactions in order:
1. oxygen + 2 juglone => 2 3,5-dihydroxy-1,4-naphthoquinone + 2 H+ (EC 1.17.3.4; JUGLONE-3-MONOOXYGENASE-RXN)
   enzyme: juglone 3-hydroxylase, gene not recorded (protein juglone hydroxylase 1 monomer); inhibited by p-chloromercuribenzoate
2. 3,5-dihydroxy-1,4-naphthoquinone + NADH + 2 H+ => 3,5-dihydroxy-1,4-naphthoquinol + NAD+ (EC 1.1.1.M32; RXN-17964)
   enzyme: 3,5-dihydroxy-1,4-naphthoquinone reductase, gene not recorded
3. 3,5-dihydroxy-1,4-naphthoquinol + oxygen + H2O => 2,3-dihydroxybenzoate + pyruvate + 2 H+ (RXN-17965)
   no enzyme is linked to this step in the database
